Histidine metabolism in Escherichia coli NA114
Subsystem of iECNA114_1301, a genome-scale metabolic model of Escherichia coli NA114. It holds 12 reactions and 10 genes.
The model file names no subsystems; reactions are grouped by the subsystem or pathway that their identifiers have in BiGG, VMH, KEGG or MetaCyc, so a group may be only a fragment of its pathway.

1. Phosphoribosylpyrophosphate synthetase, EC 2.7.6.1
   ATP + Alpha-D-Ribose 5-phosphate <-> AMP + H+ + 5-Phospho-alpha-D-ribose 1-diphosphate  (cytosol)
   Genes: prsA

2. ATP phosphoribosyltransferase, EC 2.4.2.17
   ATP + 5-Phospho-alpha-D-ribose 1-diphosphate -> Diphosphate + 1-(5-Phosphoribosyl)-ATP  (cytosol)
   Genes: hisG

3. Phosphoribosyl-ATP pyrophosphatase, EC 3.6.1.31
   H2O + 1-(5-Phosphoribosyl)-ATP -> H+ + Diphosphate + 1-(5-Phosphoribosyl)-AMP  (cytosol)
   Genes: ECNA114_0880

4. Phosphoribosyl-AMP cyclohydrolase, EC 3.5.4.19
   H2O + 1-(5-Phosphoribosyl)-AMP -> 1-(5-Phosphoribosyl)-5-[(5-phosphoribosylamino)methylideneamino]imidazole-4-carboxamide  (cytosol)
   Genes: ECNA114_0880

5. 1-(5-phosphoribosyl)-5-[(5-phosphoribosylamino)methylideneamino)imidazole-4-carboxamide isomerase, EC 5.3.1.16
   1-(5-Phosphoribosyl)-5-[(5-phosphoribosylamino)methylideneamino]imidazole-4-carboxamide <-> 5-[(5-phospho-1-deoxyribulos-1-ylamino)methylideneamino]-1-(5-phosphoribosyl)imidazole-4-carboxamide  (cytosol)
   Genes: hisA

6. Imidazole-glycerol-3-phosphate synthase, EC 4.1.3.-, 2.4.2.-
   L-Glutamine + 5-[(5-phospho-1-deoxyribulos-1-ylamino)methylideneamino]-1-(5-phosphoribosyl)imidazole-4-carboxamide -> 5-Amino-1-(5-Phospho-D-ribosyl)imidazole-4-carboxamide + D-erythro-1-(Imidazol-4-yl)glycerol 3-phosphate + L-Glutamate + H+  (cytosol)
   Genes: hisH and hisF

7. Imidazoleglycerol-phosphate dehydratase, EC 4.2.1.19
   D-erythro-1-(Imidazol-4-yl)glycerol 3-phosphate -> H2O + 3-(Imidazol-4-yl)-2-oxopropyl phosphate  (cytosol)
   Genes: hisB

8. Histidinol-phosphate transaminase, EC 2.6.1.9
   L-Glutamate + 3-(Imidazol-4-yl)-2-oxopropyl phosphate -> 2-Oxoglutarate + L-Histidinol phosphate  (cytosol)
   Genes: hisC

9. Histidinol-phosphatase, EC 3.1.3.15
   H2O + L-Histidinol phosphate -> L-Histidinol + Phosphate  (cytosol)
   Genes: hisB

10. Histidinol dehydrogenase, EC 1.1.1.23
   H2O + L-Histidinol + 2 NAD+ -> 3 H+ + L-Histidine + 2 NADH  (cytosol)
   Genes: hisD

11. Urocanase, EC 4.2.1.49
   H2O + Urocanate -> 4-Imidazolone-5-propanoate  (cytosol) Closed in the default model.

12. Imidazole acetaldeyde dehydrogenase, EC 1.2.1.3
   H2O + Imidazole-4-acetaldehyde + NAD+ -> 2 H+ + Imidazole-4-acetate + NADH  (cytosol)
   Genes: aldB

Genes: hisG, hisD, hisB, hisH, hisF, hisC, ECNA114_0880, hisA, prsA, aldB